SNRPA: innate immunity interactions
Curated in InnateDB. Organism: Homo sapiens.

CHD8 interacts with SNRPA (physical association; SNRPA dna). chromatin immunoprecipitation assays, epithelial cell, cervical cancer cell line, PMID 17938208
EED interacts with SNRPA (physical association). anti bait coimmunoprecipitation, epithelial cell, prostate gland, PMID 24457600; affinity chromatography technology, PMID 24457600
EZH2 interacts with SNRPA (physical association). anti bait coimmunoprecipitation, epithelial cell, prostate gland, PMID 24457600; affinity chromatography technology, PMID 24457600
SNRPA interacts with GTF2B (physical association; SNRPA dna). chromatin immunoprecipitation assays, epithelial cell, cervical cancer cell line, PMID 17938208
SUZ12 interacts with SNRPA (physical association). anti bait coimmunoprecipitation, epithelial cell, prostate gland, PMID 24457600; affinity chromatography technology, PMID 24457600
ZNF143 interacts with SNRPA (physical association; SNRPA dna). chromatin immunoprecipitation assays, epithelial cell, cervical cancer cell line, PMID 17938208